A biochemical reaction

## Equation
epsilon-Caprolactone + H2O <=> 6-Hydroxyhexanoic acid

## Compounds
H2O (C00001, H2O)
epsilon-Caprolactone (C01880, C6H10O2)
6-Hydroxyhexanoic acid (C06103, C6H12O3)

## Substrate-product pairs
epsilon-Caprolactone / 6-Hydroxyhexanoic acid (RC00983)

## Pathways
Caprolactam degradation (map00930)
Microbial metabolism in diverse environments (map01120)
Degradation of aromatic compounds (map01220)

The reaction described above: epsilon-caprolactone lactonohydrolase
KEGG reaction R03751

## Enzymes
gluconolactonase (EC 3.1.1.17)
monoterpene epsilon-lactone hydrolase (EC 3.1.1.83)

## Orthologs
gluconolactonase (gnl, RGN, K01053): human RGN
epsilon-lactone hydrolase (mlhB, chnC, K14731)

## Cross-references
RHEA: 69051
